Pathway figure: Signaling pathway linking NMDA receptor activation to NOX2 superoxide production
Paper: Phosphoinositide 3-kinase couples NMDA receptors to superoxide release in excitotoxic neuronal death. A M Brennan-Minnella, et al. Cell Death Dis. 2013 Apr;4(4):e580. PMC3641334, F7
Automatic matches of the figure's words to Homo sapiens gene names (unchecked): PRKCI, PRKCH, PRKCG, NOX1, PIK3R4, SOD1, PRKCD, CYBB, PIK3CD, PRKCE, DUOX2, SOD2, PIK3R5, PIK3R6, PIK3CA, PRKCZ, PIK3CG, NCF2, SOD3, PRKCB, CYBA, PRKCQ, PIK3CB, NCF4, PRKCA, NOX5, PIK3R3, NOX4, DUOX1, NOX3, NCF1, PRKD3, RAC1

Caption: Signaling pathway linking NMDA receptor activation to NOX2 superoxide production. Calcium influx via NR2B-containing NMDA receptors induces PI3K to form PI(3,4,5)P3. PI(3,4,5)P3 activates PKCζ, which phosphorylates the p47phox organizing subunit of NOX2. Phosphorylated p47phox induces assembly of the active NOX2 complex at the cell surface and production of superoxide. Red lines indicate the targets of the probes used in these experiments
